A compound

[Properties]
  Formula: C21H22N2O3
  Exact mass: 350.1630
  Mol weight: 350.41

[Reactions]
  4,21-Dehydrogeissoschizine <=> this compound (R05873)
  this compound + NADPH + H+ <=> 19-epi-Ajmalicine + NADP+ (R05874)

[Pathways]
  Indole alkaloid biosynthesis (map00901)
  Biosynthesis of secondary metabolites (map01110)

[Classification]
  Phytochemical compounds > Alkaloids > Alkaloids derived from tryptophan and anthranilic acid > Indole alkaloids

This compound is 19-epi-Cathenamine.
KEGG compound C11681

[Cross-references]
  CAS: 73326-87-1
  PubChem: 13846
  ChEBI: 802
  J-GLOBAL: J723.744H
